MNXR144867: Acyl-CoA:zymosterol acyltransferase, yeast-specific

Reaction: 3 tetradecanoyl-CoA + 6 octadecanoyl-CoA + 4 hexadecanoyl-CoA + 54 (9Z)-octadecenoyl-CoA + 131 hexadecenoyl-CoA + 2 Hexacosanoyl-CoA + 2 zymosterol = 2 zymosterol ester, yeast-specific + 200 CoA
Not balanced or not checked.

The same reaction in each source database:
- ModelSEED rxn13416 (Acyl-CoA:zymosterol acyltransferase, yeast-specific; ZYMSTAT_SC): 0.02 Palmitoyl-CoA + 0.03 strcoa + 0.015 Myristoyl-CoA + 0.01 Zymosterol + 0.655 Hexadecenoyl-CoA + 0.01 Hexacosanoyl-CoA + 0.27 Octadecenoyl-CoA = CoA + 0.935 H+ + 0.01 zymosterol ester, yeast-specific
